Organism: Homo sapiens

Regulation collected from pathway and interaction resources:
AR (Androgen receptor) regulates transcription of [this gene product] [HTRIdb; PMID 20610535]
FOXP3 (Forkhead box protein P3) regulates transcription of [this gene product] [HTRIdb; PMID 20554955]
hsa-miR-30a-3p targets the mRNA of [this gene product] [miRTarBase; PMID 31803743]

Intercellular roles and location: intracellular

Target: TUT7
Identifier: Q5VYS8
Protein name: Terminal uridylyltransferase 7